Pentose phosphate pathway in Thermoplasma acidophilum (strain ATCC 25905 / DSM 1728 / JCM 9062 / NBRC 15155 / AMRC-C165)

Class: Carbohydrate degradation

Sub-pathway: D-ribose 5-phosphate from D-ribulose 5-phosphate (non-oxidative stage)
Step 1 of 1: Ribose-5-phosphate isomerase A, gene rpiA (Ta0878), UniProt Q9HJT5, EC 5.3.1.6
  aldehydo-D-ribose 5-phosphate = D-ribulose 5-phosphate [RHEA:14657]
  Function: Catalyzes the reversible conversion of ribose-5-phosphate to ribulose 5-phosphate.
  Evidence for the pathway: by sequence model

Sub-pathway: D-glyceraldehyde 3-phosphate and beta-D-fructose 6-phosphate from D-ribose 5-phosphate and D-xylulose 5-phosphate (non-oxidative stage)
Step 2 of 3: Transaldolase, gene tal (Ta0616), UniProt Q9HKI3, EC 2.2.1.2
  D-sedoheptulose 7-phosphate + D-glyceraldehyde 3-phosphate = D-erythrose 4-phosphate + beta-D-fructose 6-phosphate [RHEA:17053]
  Location: Cytoplasm
  Evidence for the pathway: by sequence model
